A drug

Properties
* Formula: C20H19N5O6. 7H2O. 2K
* Exact mass: 629.1349
* Mol weight: 629.70

Efficacy
* Antineoplastic, Antimetabolite

Diseases
* Non-squamous non-small cell lung cancer
* Malignant pleural mesothelioma

Targets
* TYMS
* DHFR
* GART

Pathways of the targets
* Purine metabolism (hsa00230)
* Pyrimidine metabolism (hsa00240)
* One carbon pool by folate (hsa00670)
* Folate biosynthesis (hsa00790)

Class
* Antineoplastic
* DG02018  Antimetabolite
* DG01978  Folic acid analog

This drug is Pemetrexed dipotassium heptahydrate.
KEGG drug D13147
Also called: Axtle (TN)

Classification
* Anatomical Therapeutic Chemical (ATC) classification > L ANTINEOPLASTIC AND IMMUNOMODULATING AGENTS > L01 ANTINEOPLASTIC AGENTS > L01B ANTIMETABOLITES > L01BA Folic acid analogues > L01BA04 Pemetrexed
* USP drug classification > Antineoplastics > Antimetabolites > Pemetrexed
* Drug groups > Antineoplastic > DG02018  Antimetabolite > DG01978  Folic acid analog > DG00682  Pemetrexed
* Target-based classification of drugs > Enzymes > Oxidoreductases (EC1) > Dihydrofolate reductase > DHFR
* Target-based classification of drugs > Enzymes > Transferases (EC2) > Methyltransferases > TYMS
* Target-based classification of drugs > Enzymes > Ligases (EC6) > GART > GART

Comment
* ATC code: L01BA04
* Chemical structure group: DG00682
* Product (DG00682): D07472<US> D03828<US> D06503<JP/US> D10596<JP/US> D13147<US>

Cross-references
* CAS: 2668267-29-4
* PubChem: 518038669
